RWDD1: pathway-derived functional interactions
Reactome functional interaction network. Organism: Homo sapiens.

- RWDD1 is acted on by [catalysis] JMJD7.
- RWDD1 is functionally linked, without direction, to [same complex] DRG2.